Target: μ receptor
Class: G protein-coupled receptor
Family: Opioid receptors
Genes: human OPRM1; mouse Oprm1; rat Oprm1

Ligands:
1. Endogenous: [Leu]enkephalin [PENK|Penk|Penk] (agonist, partial agonist; pKi 8.1; human; PMID 9686407)
2. Endogenous: [Met]enkephalin [PENK|Penk|Penk] (agonist, full agonist; pKi 9.2; rat; PMID 8114680)
3. Endogenous: dynorphin A [PDYN|Pdyn|Pdyn] (agonist, full agonist; pKi 8.1; human; PMID 9686407)
4. Endogenous: dynorphin A-(1-13) [PDYN|Pdyn|Pdyn] (agonist, full agonist; pKi 8.3; human; PMID 9686407)
5. Endogenous: dynorphin A-(1-8) [PDYN|Pdyn|Pdyn] (agonist, full agonist; pKi 8.4; human; PMID 9686407)
6. Endogenous: dynorphin B [PDYN|Pdyn|Pdyn] (agonist, full agonist; pKi 8.5; human; PMID 9686407)
7. Endogenous: endomorphin-1 (agonist, full agonist, selective; pKi 8.3; human; PMID 9849897, 9087409)
8. Approved drug: (-)-pentazocine (agonist, partial agonist; pKi 8.4; human; PMID 9686407)
9. Approved drug: buprenorphine (agonist, partial agonist; pKi 8.8; human; PMID 9686407)
10. Approved drug: butorphanol (agonist, partial agonist; pKi 9.9; human; PMID 18674902)
11. Approved drug: codeine (agonist, full agonist; pKi 6.9; human; PMID 9686407)
12. Approved drug: eluxadoline (agonist; pKi 8.8; human; PMID 22695132)
13. Approved drug: eluxadoline (agonist; pKi 9.1; rat; PMID 22695132)
14. Approved drug: fentanyl (agonist, full agonist; pKi 9.4; rat; PMID 8114680)
15. Approved drug: fentanyl (agonist, full agonist, selective; pKi 9.2; human; PMID 9686407)
16. Approved drug: hydrocodone (agonist; pKi 8.7; human; PMID 22439881)
17. Approved drug: hydromorphone (agonist; pKi 9.6; human; PMID 19282177)
18. Approved drug: levorphanol (agonist; pIC50 9.9; human; PMID 12502358)
19. Approved drug: loperamide (agonist, selective; pKi 9.3; human; PMID 15454210)
20. Approved drug: methadone (agonist; pIC50 8.4; human; PMID 11585443)
21. Approved drug: morphine (agonist, full agonist; pKi 9.0; human; PMID 9686407, 2549383)
22. Approved drug: morphine (agonist, partial agonist; pKi 7.9; rat; PMID 8114680)
23. Approved drug: nalbuphine (agonist, partial agonist; pKi 8.8; human; PMID 19282177)
24. Approved drug: pethidine (agonist; pIC50 6.5; human; PMID 11585443)
25. Approved drug: sufentanil (agonist, full agonist; pKi 9.1; rat; PMID 2843777)
26. Approved drug: sufentanil (agonist, full agonist, selective; pKi 9.9; human; PMID 21215785)
27. Approved drug: tapentadol (agonist; pKi 6.8; human; PMID 17656655)
28. Approved drug: tramadol (agonist, non-selective; pKi 5.8; human; PMID 19282177)
29. Approved drug: alvimopan (antagonist, selective; pKi 9.3; human; peripheral; PMID 18313920)
30. Approved drug: levallorphan (antagonist, selective; pKi 8.8-9.3; human; PMID 21621410)
31. Approved drug: methylnaltrexone (antagonist; pKi 8.7; human; PMID 19282177)
32. Approved drug: naldemedine (antagonist, selective; pKi 8.9; human; PMID 30446313)
33. Approved drug: nalmefene (antagonist; pKi 9.5; human; PMID 9686407)
34. Approved drug: nalorphine (antagonist; pKi 8.9; human; PMID 9686407)
35. Approved drug: naloxone (antagonist; pKi 9.0; mouse; PMID 8114680)
36. Approved drug: naloxone (antagonist; pKi 8.9; human; PMID 9686407)
37. Approved drug: naltrexone (antagonist; pKi 9.1-9.7; human; PMID 9686407, 24973897)
38. Approved drug: samidorphan (antagonist; pKi 10.3; human; PMID 15808478)
39. β-endorphin [POMC] (agonist, full agonist; pKi 9.0; rat; PMID 8114680)
40. (-)-cyclazocine (agonist, partial agonist; pKi 10.0; human; PMID 9686407)
41. (-)-methadone (agonist, full agonist; pKi 9.2; human; PMID 9686407)
42. 2F-MT-45 (agonist; pEC50 6.7; human; PMID 32246840)
43. 3F-MT-45 (agonist; pEC50 6.2; human; PMID 32246840)
44. 4F-MT-45 (agonist; pEC50 6.8; human; PMID 32246840)
45. ADL5747 (agonist; pKi 7.7; human; PMID 19694468)
46. ADL5859 (agonist; pKi 7.5; human; PMID 18788723)
47. AR-M1000390 (agonist; pIC50 5.4; human)
48. AT-121 (agonist, partial agonist; pKi 7.8; human; PMID 30158150)
49. BU08028 (agonist, partial agonist; pKi 8.7; human; PMID 21177476)
50. BU10038 (agonist, partial agonist; pKi 9.1; human; PMID 30916003)
51. BU72 (agonist; pIC50 9.8; guinea pig)
52. BW373U86 (agonist; pKi 6.6; human; PMID 18788723)
53. BW373U86 (agonist; pKi 7.8; rat; PMID 8246159)
54. DADLE (agonist, full agonist; pKi 8.7; human; PMID 9686407)
55. DAMGO (agonist, full agonist; pKi 8.7; rat; PMID 8114680)
56. DAMGO (agonist, full agonist, selective; pKi 9.3; human; PMID 9686407, 6263640)
57. DC 128.1 (agonist; pKi 9.2; mouse; PMID 36234992)
58. DC-1-76.1 (agonist; pKi 8.7; mouse; PMID 36234992)
59. DC-1-76.2 (agonist; pKi 9.3; mouse; PMID 36234992)
60. DC-1-90.2 (agonist; pKi 8.7; mouse; PMID 36234992)
61. DSLET (agonist, full agonist; pKi 8.2; human; PMID 9686407)
62. EG-1-230 (agonist; pKi 9.2; human; PMID 17625813)
63. EWB-3-14 (agonist; pKi 9.2; human; PMID 17625813)
64. HS665 (agonist; pKi 6.3; human; PMID 23134120)
65. ICI-199441 (agonist; pKi 7.3; human; PMID 18487043)
66. MT-45 (agonist; pEC50 4.6; human; PMID 32246840)
67. PL017 (agonist, full agonist, selective; pKi 8.2; human; PMID 9686407, 6313901)
68. PZM21 (agonist, biased agonist, selective; pKi 9.0; human; PMID 27533032)
69. PZM21 (agonist, biased agonist, selective; pEC50 8.3; human; PMID 27533032)
70. SCH221510 (agonist; pKi 7.2; human; PMID 18492950)
71. SR16835 (agonist; pKi 7.1; human; PMID 19773529)
72. SRI22141 (agonist; pKi 7.7; human; PMID 31201990)
73. SRI22141 (agonist; pEC50 9.7; human; PMID 31201990)
74. U-47700 (agonist; rat; PMID 2999404)
75. UFP-505 (agonist; pKi 7.8; human; PMID 22194444, 29524334)
76. UFP-512 (agonist; pKi 8.0; human; PMID 18069089)
77. [3H]DAMGO (agonist, full agonist; pKd 9.2; rat; PMID 8114680)
78. [3H]PL017 (agonist; rat; PMID 3030778)
79. atoxifent (agonist; pEC50 9.4; human; PMID 38810170)
80. bilorphin (agonist; pKi 9.0; human; PMID 31611414)
81. brorphine (agonist; pEC50 8.3; human; PMID 30199635)
82. brorphine (agonist; pEC50 8.7; human; PMID 37276825)
83. brorphine (agonist; pKi 7.6; rat; PMID 37276825)
84. carfentanil (agonist; pKi 10.6; guinea pig; PMID 1310142)
85. cebranopadol (agonist; pKi 9.1; human; PMID 24713140)
86. cebranopadol (agonist; pKi 8.6; rat; PMID 24713140)
87. compound 3 [PMID: 23134120] (agonist; pKi 6.1; human; PMID 23134120)
88. dihydromorphine (agonist, full agonist; pKi 8.8; human; PMID 9686407)
89. dynorphin-(1-11) (agonist, full agonist; pKi 8.8; human; PMID 9686407)
90. endomorphin-2 (agonist, full agonist, selective; pKi 8.5; rat; PMID 9087409)
91. ethylketocyclazocine (agonist, full agonist; pKi 9.5; human; PMID 9686407)
92. etonitazene (agonist, full agonist, selective; pKi 9.7; human; PMID 9686407)
93. etonitazene (agonist, full agonist; pEC50 10.5; human; PMID 37658878)
94. etonitazene (agonist, full agonist; pKi 8.2; rat; PMID 37658878)
95. etorphine (agonist, full agonist; pKi 9.5; human; PMID 9686407)
96. isotonitazene (agonist, full agonist; pEC50 10.3; human; PMID 37276825)
97. isotonitazene (agonist, full agonist; pKi 7.9; rat; PMID 37276825)
98. lofentanil (agonist; pEC50 9.9; human; PMID 36411392)
99. mitragynine (agonist; pEC50 6.7; mouse; PMID 27556704)
100. mitragynine (agonist; pEC50 9.3; human; PMID 34505767)
101. normorphine (agonist, full agonist; pKi 8.8; human; PMID 9686407)
102. ohmefentanyl (agonist; pKd 9.0; rat; PMID 1647320)
103. oxycodegol (agonist; pKi 6.6; human; PMID 28778859)
104. thebaine (agonist, partial agonist; pEC50 5.2; human; PMID 17616524)
105. BMS-986121 (allosteric modulator, positive; pKB 5.7; human; PMID 23754417)
106. BMS-986121 (allosteric modulator, positive; pEC50 6.0; human; PMID 23754417)
107. BMS-986122 (allosteric modulator, positive; pKB 5.3; human; PMID 23754417)
108. BMS-986122 (allosteric modulator, positive; pEC50 5.5; human; PMID 23754417)
109. BMS-986123 (allosteric modulator, neutral; pKB 6.0; human; PMID 23754417)
110. BMS-986124 (allosteric modulator, neutral; pKB 5.7; human; PMID 23754417)
111. BMS-986187 (allosteric modulator, positive; pKi 7.2; rat; In the presence of 10 μM BMS-986187, the affinity of the μ-OR agonist DAMGO was enhanced 11-fold from 724 nM to 63 nM.; PMID 29233847)
112. β-FNA (antagonist, selective; pKi 9.5; human; irreversible at μ receptor; PMID 9686407, 24187130)
113. β-FNA (antagonist, selective; pKi 9.5; mouse; PMID 8114680)
114. (-)-bremazocine (antagonist; pKi 9.7; human; PMID 9686407)
115. AT-076 (antagonist; pKi 8.8; human; PMID 9686407, 25635572)
116. BNTX (antagonist; pKi 8.8; human; PMID 9686407)
117. CTAP (antagonist, selective; pKi 8.6; human; PMID 9686407, 6313901)
118. CTOP (antagonist, selective; pKi 9.7; human; PMID 8114680, 2872570)
119. GSK1521498 (antagonist, selective; pKi 9.4; human; PMID 24973897)
120. NFP (antagonist; pKi 9.4; human; PMID 30608693)
121. [3H]CTOP (antagonist; human; PMID 1968847)
122. [3H]diprenorphine (antagonist; pKd 10.1; mouse; PMID 8114680)
123. [3H]naloxone (antagonist; pKd 8.6-9.0; rat; PMID 8913353)
124. aticaprant (antagonist; pKi 7.6; human; PMID 24071566)
125. diprenorphine (antagonist; pKi 9.1; human; PMID 9686407)
126. diprenorphine (antagonist; pKi 10.1; mouse; PMID 8114680)
127. naloxonazine (antagonist; pKi 10.3; mouse; PMID 8114680)
128. naloxone benzoylhydrazone (antagonist; pKi 8.7; human; PMID 9686407)
129. naloxone benzoylhydrazone (antagonist; pKi 8.2; human; PMID 9686407)
130. naltriben (antagonist; pKi 7.9; human; PMID 9686407)
131. naltrindole (antagonist; pKi 8.2; human; PMID 9686407)
132. navacaprant (antagonist; pIC50 7.0; human; PMID 30707578)
133. nor-binaltorphimine (antagonist; pKi 7.7; human; PMID 9686407)
134. quadazocine (antagonist; pKi 10.0; human; PMID 9686407)
135. zyklophin (antagonist; pKi 5.2; human; PMID 15999987)
136. EG-1-203 (pEC50 9.0; PMID 33479684)
137. compound 16 [PMID: 31498617] (binding; pKi 5.4; human; PMID 31498617)

Rank order of potency: Several additional extended enkephalin peptides or truncated beta-endorphin peptides.|endomorphin-1, endomorphin-2|β-endorphin, [Met]enkephalin, [Leu]enkephalin (Human)
Rank order of potency: Several additional extended enkephalin peptides or truncated beta-endorphin peptides.|endomorphin-1, endomorphin-2|β-endorphin, [Met]enkephalin, [Leu]enkephalin (Mouse)
Rank order of potency: Several additional extended enkephalin peptides or truncated beta-endorphin peptides.|endomorphin-1, endomorphin-2|β-endorphin, [Met]enkephalin, [Leu]enkephalin (Rat)